Reaction: CMP (MNXM1103302) + H2O (WATER) = cytidine (MNXM1363925) + phosphate (MNXM9)
Mass and charge balanced.
Compounds:
- CMP (MNXM1103302; chebi:60377), C9H12N3O8P, charge -2, SMILES NC1=NC(=O)N([C@@H]2O[C@H](COP(=O)([O-])[O-])[C@@H](O)[C@H]2O)C=C1
- H2O (WATER; mnx:WATER), H2O, charge 0, SMILES [H]O[H]
- cytidine (MNXM1363925; chebi:17562), C9H13N3O5, charge 0, SMILES NC1=NC(=O)N([C@@H]2O[C@H](CO)[C@@H](O)[C@H]2O)C=C1
- phosphate (MNXM9; chebi:43474), HO4P, charge -2, SMILES [H]OP(=O)([O-])[O-]

The same reaction in each source database:
- BiGG: Cytidine + Phosphate = CMP C9H12N3O8P + H2O H2O
- KEGG: CMP + H2O <=> Cytidine + Orthophosphate
- MetaCyc: CMP + H2O => cytidine + phosphate
- Rhea: CMP + H2O = cytidine + phosphate
- SABIO-RK: H2O + CMP = Phosphate + Cytidine
- ModelSEED: H2O + CMP = Phosphate + Cytidine
- VMH: Water + CMP => hydrogenphosphate + Cytidine

Names: 5'-nucleotidase (CMP); 5'-nucleotidase (CMP), extracellular; 5'-nucleotidase (CMP), lysosome; cytidine-5'-monophosphate phosphohydrolase; Cytidine-5'-monophosphate phosphohydrolase; 5'-AMP nucleotidase; 5'-AMPase; 5'-adenylic phosphatase; 5'-mononucleotidase; 5'-nucleotidase; 5'-ribonucleotide phosphohydrolase; AMP phosphatase; AMP phosphohydrolase; AMPase; IMP 5'-nucleotidase; R00511; UMPase; adenosine 5'-phosphatase; adenosine monophosphatase; snake venom 5'-nucleotidase; thimidine monophosphate nucleotidase; uridine 5'-nucleotidase; 5-NUCLEOTID-RXN.p.metaexp.CMP_CYTIDINE; rxn581_p; acid phosphatase; 7-methylguanosine nucleotidase
EC numbers: 3.1.3; 3.1.3.-; 3.1.3.2 (acid phosphatase); 3.1.3.5 (5'-nucleotidase); 3.1.3.91 (7-methylguanosine nucleotidase)
Source identifiers: BiGG NTD4, BiGG NTD4e, BiGG NTD4l, BiGG NTD4pp, KEGG R00511, MetaCyc RXN-14026, Rhea 29367, SABIO-RK 211, ModelSEED rxn00363, ModelSEED rxn18972, ModelSEED rxn32982, VMH NTD4, VMH NTD4e, VMH NTD4l
MetaNetX MNXR188531
